Reaction: PMF (MNXM01) [side 1] + dCDP (MNXM411) [side 1] = PMF (MNXM01) [side 2] + dCDP (MNXM411) [side 2]
Mass and charge balanced. Transport between compartments.
Compounds:
- PMF (MNXM01; mnx:PMF), H, charge 1, SMILES [H+]
- dCDP (MNXM411; chebi:58593), C9H12N3O10P2, charge -3, SMILES NC1=NC(=O)N([C@H]2C[C@H](O)[C@@H](COP(=O)([O-])OP(=O)([O-])[O-])O2)C=C1

The same reaction in each source database:
- ModelSEED: H+ [outside] + dCDP [outside] = H+ [inside] + dCDP [inside]

Names: TRANS-RXNAVI-27988.ce.brachyexp.DCDP_DCDP

Source identifiers: ModelSEED rxn29858
MetaNetX MNXR179043
